NFKB Inducing Kinase Regulates Intestinal Immunity and Homeostasis
NF-κB Inducing Kinase Regulates Intestinal Immunity and Homeostasis. Bingran Wang, et al. Front Immunol. 2022;13:895636. PMC9271571, F1

Brief illustration of the activation and regulation of the two major NF-κB signaling pathway. The canonical pathway is induced downstream of the stimulation of LPS and cytokines. Such stimuli mediate the activation of IKK, consisting of three subunits: IKKα, IKKβ, and IKKγ, which in turn phosphorylates and elicits the ubiquitin dependent processing of IκB and p105, leading to the nuclear translocation of RelA/p50, c-Rel/p50, p50/p50 dimers and the regulation of target gene expression. The non-canonical pathway is induced downstream of TNFR superfamily. In the absence of stimuli, NIK undergoes ubiquitin-dependent degradation mediated by NIK ubiquitin ligase, composed of TRAF3, TRAF2 and cIAP1/2. Under stimuli, TRAF3 undergoes ubiquitin-dependent degradation, which allows the accumulation of NIK. NIK directly phosphorylates and activates IKKα, contributing to the phosphorylation and ubiquitin dependent processing of p100 to p52. The nuclear accumulation of p52/RelB dimers changes transcriptional activity of target genes. The excessive NIK can also be evacuated via negative feedback mechanisms. IKKα can phosphorylate NIK, resulting in the direct proteasome-mediated degradation without the involvement of NIK ubiquitin ligase. TBK1 downstream of CD40 and BAFF also phosphorylates NIK and induces degradation. LPS, lipopolysaccharides; IKK, IκB kinase; TNFR, tumor necrosis factor receptor; NIK, NF-κB inducing kinase; TBK1, TANK-binding kinase 1; BAFF, B-cell activating factor belonging to the TNF family.

Text mining of the figure suggests these Homo sapiens genes: REL, RELA, TRAF2, TRAF3, C2, RELB
